# CCM2L
Organism: Homo sapiens
Identifier: Q9NUG4
Protein name: Cerebral cavernous malformations 2 protein-like

Regulation collected from pathway and interaction resources:
1. NR1I2 (Nuclear receptor subfamily 1 group I member 2) induces transcription of CCM2L [HTRI, HTRIdb, DoRothEA confidence D; PMID 19129222]

Intercellular roles and location: intracellular